Organism: Homo sapiens

Receptors in cell-cell communication lists:
1. GPR63 (Probable G protein-coupled receptor 63): listed by MetaLinksDB; metabolite activation
2. S1PR1 (Sphingosine 1-phosphate receptor 1): listed by MetaLinksDB; metabolite activation; score 848
3. S1PR3 (Sphingosine 1-phosphate receptor 3): listed by MetaLinksDB; metabolite activation; score 858
4. S1PR4 (Sphingosine 1-phosphate receptor 4): listed by MetaLinksDB; metabolite activation; score 838
5. S1PR5 (Sphingosine 1-phosphate receptor 5): listed by MetaLinksDB; metabolite activation; score 837

Ligand: Sphinganine 1-phosphate